MNXR160239: Phosphatidate phosphatase(20:5(5Z,8Z,11Z,14Z,17Z)/20:4(5Z,8Z,11Z,14Z))

Reaction: 1,2-Diacyl-sn-glycerol(20:5(5Z,8Z,11Z,14Z,17Z)/20:4(5Z,8Z,11Z,14Z)) + phosphate = 1-5,8,11,14,17-eicosapentaenoyl-2-5,8,11,14-eicosatetraenoyl-sn-glycerol-3-phosphate + H2O
Not balanced or not checked.

The same reaction in each source database:
- BiGG PAPA_EPA_ARA_c (Phosphatidate phosphatase(20:5(5Z,8Z,11Z,14Z,17Z)/20:4(5Z,8Z,11Z,14Z))): Phosphate + 1,2-Diacyl-sn-glycerol(20:5(5Z,8Z,11Z,14Z,17Z)/20:4(5Z,8Z,11Z,14Z)) = H2O H2O + 1-5,8,11,14,17-eicosapentaenoyl-2-5,8,11,14-eicosatetraenoyl-sn-glycerol-3-phosphate
